Compound: Plasmenylcholine
KEGG compound C00958
Also called: Choline plasmalogen; 1-Alkenyl-2-acylglycerophosphocholine; 2-Acyl-1-(1-alkenyl)-sn-glycero-3-phosphocholine

## Properties
  Formula: C11H21NO7PR2

## Reactions
  Plasmenylcholine + H2O <=> 1-(1-Alkenyl)-sn-glycero-3-phosphocholine + Fatty acid (R03107, EC 3.1.1.4)
  Acyl-CoA + 1-(1-Alkenyl)-sn-glycero-3-phosphocholine <=> CoA + Plasmenylcholine (R03109, EC 2.3.1.25)
  CDP-choline + 1-Alkenyl-2-acylglycerol <=> CMP + Plasmenylcholine (R03110, EC 2.7.8.22)
  O-1-Alk-1-enyl-2-acyl-sn-glycero-3-phosphoethanolamine + Choline <=> Plasmenylcholine + Ethanolamine (R07386, EC 2.6.-.-)

## Pathways
  Ether lipid metabolism (map00565)
  Metabolic pathways (map01100)

## Classification
  Compounds with biological roles > Lipids > Phospholipids > Glycerophospholipids
  Lipids > GP  Glycerophospholipids > GP01 Glycerophosphocholines > GP0103 1-(1Z-alkenyl),2-acylglycerophosphocholines

## Comment
  Generic compound in reaction hierarchy

## Cross-references
  PubChem: 4209
